MNXR164105: reaction in the MetaNetX namespace

Reaction: CO2 (MNXM13) + H(+) (MNXM1) + an excited coelenteramide monoanion (MNXM742036) = a coelenterazine dioxetanone (MNXM743852)
Mass and charge balanced.

The same reaction in each source database:
- MetaCyc RXN-18866: a coelenterazine dioxetanone => an excited coelenteramide monoanion + CO2 + H+
